A drug

Properties
* Formula: C42H56F2N8O6
* Exact mass: 806.4291
* Mol weight: 806.9408

Efficacy
* Antineoplastic

The drug described above: Birinapant (USAN/INN)
KEGG drug D10417

Cross-references
* CAS: 1260251-31-7
* PubChem: 172232510
* ChEBI: 177705
* PDB-CCD: GT6[PDBj]
